Regulator: IRX5 (iroquois homeobox 5)
Species: Homo sapiens
Database: CollecTRI2
Regulator class: DNA-binding transcription factor
Content: signed links from curated resources and from text mining of abstracts (ExTRI2); counts in brackets are statements of an increase or a decrease

Activated targets (7):
- BCL2 (BCL2 apoptosis regulator): ExTRI2 (2 up, 0 down); PMID 32153043
- TBX5 (T-box transcription factor 5): ExTRI2; PMID 36497174
- ACSM3 (acyl-CoA synthetase medium chain family member 3): ExTRI2; PMID 32162364
- CCNE1 (cyclin E1): ExTRI2; PMID 32162364
- CXCL3 (C-X-C motif chemokine ligand 3): ExTRI2; PMID 31432570
- GATA4 (GATA binding protein 4): ExTRI2; PMID 36497174
- CCND1 (cyclin D1): ExTRI2 (2 up, 0 down); PMID 30031117, 32153043

Repressed targets (15):
- SCN5A (sodium voltage-gated channel alpha subunit 5): ExTRI2 (1 up, 1 down); PMID 32898233, 22992950
- KCND2 (potassium voltage-gated channel subfamily D member 2): ExTRI2, SIGNOR, GEREDB, NTNU Curated (5 up, 8 down); PMID 16239150, 18815185, 35245131, 24486512, 16412459
- TP53 (tumor protein p53): ExTRI2 (1 up, 4 down); PMID 32153043, 18519790, 32162364
- IRX3 (iroquois homeobox 3): ExTRI2; PMID 22992950
- FGF18 (fibroblast growth factor 18): ExTRI2; PMID 37084727
- SPP1 (secreted phosphoprotein 1): ExTRI2 (2 up, 1 down); PMID 29761910
- CDKN1A (cyclin dependent kinase inhibitor 1A): ExTRI2 (1 up, 2 down); PMID 18519790, 32162364
- IRX4 (iroquois homeobox 4): ExTRI2; PMID 18815185
- PPARG (peroxisome proliferator activated receptor gamma): ExTRI2; PMID 31265461
- BAX (BCL2 associated X, apoptosis regulator): ExTRI2 (0 up, 2 down); PMID 32153043
- UCP1 (uncoupling protein 1): ExTRI2; PMID 30538277
- KCNIP2 (potassium voltage-gated channel interacting protein 2): ExTRI2; PMID 35245131
- INHBB (inhibin subunit beta B): ExTRI2; PMID 6550758
- PPARGC1A (PPARG coactivator 1 alpha): ExTRI2 (1 up, 1 down); PMID 35428362, 30538277
- BMP10 (bone morphogenetic protein 10): ExTRI2, NTNU Curated (0 up, 2 down); PMID 22992950

Targets with no sign in the literature, given a positive sign by the database's default rules (3):
- BRCA1 (BRCA1 DNA repair associated): ExTRI2; PMID 37084727
- CDKN1B (cyclin dependent kinase inhibitor 1B): ExTRI2; PMID 27170637
- FTO (FTO alpha-ketoglutarate dependent dioxygenase): ExTRI2; PMID 26340902
